Regulon: ModE3 regulon
Organism: Cupriavidus taiwanensis
Source: RegPrecise 3
Regulator type: Transcription factor
Regulation mode: repressor (activator)
Size: 6 genes in 2 operons
Method: comparative genomics reconstruction; positions are relative to the first gene's start codon
Biological process: Tungsten homeostasis
Effector: Tungsten
Regulator family: ModE
Regulator locus tag: RALTA_A1004
Regulog: ModE3 - Ralstonia

Regulated operons:
Operon tupB
  Site: TTATGTCTGCAAGAACATAA at -31 (score 5.6)
  tupB (RALTA_A1003): Tungstate ABC-type transporter, substrate-binding protein
Operon modE3-H16_A1021-H16_A1022-H16_A1023-H16_A1024
  Site: TTATGTTCTTGCAGACATAA at -128 (score 5.6)
  modE3 (RALTA_A1004): Molybdate-responsive transcriptional regulator ModE2
  H16_A1021 (RALTA_A1005): Putative transmembrane protein
  H16_A1022 (RALTA_A1006): Putative ABC-type transporter, permease protein
  H16_A1023 (RALTA_A1007): Putative heme-binding protein
  H16_A1024 (RALTA_A1008): Conserved hypothetical protein, DUF924
